Curated chemical-gene interactions, Comparative Toxicogenomics Database
Organism: Rattus norvegicus

The compound results in increased expression of mRNA:
- Bglap, Lrp5, Sost, Tnfrsf11b (PMID 19586609)
- Sftpa1, Sftpb (PMID 23354098)

The compound results in increased expression of protein:
- Acp5 (PMID 19586609)
- Sftpa1 (PMID 23354098)

The compound results in increased phosphorylation of protein:
- Akt1 (PMID 22925809)

The compound results in increased activity of protein:
- Glp1r (PMID 39395609)

The compound results in increased expression of protein modified form:
- Sftpa1 (PMID 23354098)

The compound results in decreased expression of mRNA:
- Tnfsf11 (PMID 19586609)

Interactions in context:
- the compound inhibits the reaction [[sodium arsenite results in increased abundance of Arsenic] which results in decreased phosphorylation of AKT1 protein] (PMID 39657381)
- the compound inhibits the reaction [Doxorubicin results in increased expression of BAX mRNA] (PMID 30885636)
- the compound inhibits the reaction [Doxorubicin results in decreased expression of BCL2 mRNA] (PMID 30885636)
- the compound inhibits the reaction [[sodium arsenite results in increased abundance of Arsenic] which results in decreased expression of GCK protein] (PMID 39657381)
- the compound analog binds to and results in increased activity of GLP1R protein (PMID 19827752)
- the compound binds to and results in increased activity of GLP1R protein (PMID 19827752)
- the compound inhibits the reaction [[Glucose co-treated with Oleic Acid] results in decreased expression of GLP1R protein] (PMID 22925809)
- [the compound results in increased activity of GLP1R protein] which results in increased abundance of Cyclic AMP (PMID 39395609)
- the compound inhibits the reaction [Doxorubicin results in increased expression of IL6 mRNA] (PMID 30885636)
- the compound inhibits the reaction [Doxorubicin results in increased secretion of IL6 protein] (PMID 30885636)
- the compound inhibits the reaction [Hydrogen Peroxide inhibits the reaction [Glucose results in increased secretion of INS1 protein]] (PMID 27939242)
- the compound inhibits the reaction [Palmitic Acid inhibits the reaction [Glucose results in increased secretion of INS1 protein]] (PMID 27939242)
- the compound inhibits the reaction [[sodium arsenite results in increased abundance of Arsenic] inhibits the reaction [Glucose results in increased secretion of INS1 protein]] (PMID 39657381)
- NFE2L2 protein affects the reaction [the compound inhibits the reaction [Hydrogen Peroxide inhibits the reaction [Glucose results in increased secretion of INS1 protein]]] (PMID 27939242)
- the compound inhibits the reaction [[sodium arsenite results in increased abundance of Arsenic] which results in increased phosphorylation of IRS1 protein] (PMID 39657381)
- the compound inhibits the reaction [aluminum phosphide results in increased expression of NPPB mRNA] (PMID 34569344)
- the compound inhibits the reaction [[sodium arsenite results in increased abundance of Arsenic] which affects the localization of PDX1 protein] (PMID 39657381)
- the compound inhibits the reaction [[sodium arsenite results in increased abundance of Arsenic] which affects the localization of SLC2A2 protein] (PMID 39657381)
- the compound inhibits the reaction [Doxorubicin results in increased expression of TNF mRNA] (PMID 30885636)
- the compound inhibits the reaction [Doxorubicin results in increased secretion of TNF protein] (PMID 30885636)
- the compound inhibits the reaction [Rotenone results in increased expression of TNF] (PMID 28918840)
- the compound inhibits the reaction [aluminum phosphide results in increased expression of TNNI1 protein] (PMID 34569344)
- the compound inhibits the reaction [Doxorubicin results in increased expression of TP53 protein] (PMID 30885636)

Effects on cell and tissue processes:
- the compound inhibits the reaction [aluminum phosphide results in increased apoptotic process], in Heart (PMID 34569344)
- the compound inhibits the reaction [Doxorubicin results in increased apoptotic process], in Embryo, Mammalian, Heart, Cell Line (PMID 30885636)
- the compound inhibits the reaction [Doxorubicin results in decreased cell growth], in Embryo, Mammalian, Heart, Cell Line (PMID 30885636)
- the compound inhibits the reaction [aluminum phosphide results in decreased cytochrome-c oxidase activity], in Heart (PMID 34569344)
- the compound inhibits the reaction [[aluminum phosphide affects glucose metabolic process] which results in increased abundance of Blood Glucose], in Blood (PMID 34569344)
- the compound inhibits the reaction [Hydrogen Peroxide results in decreased glutathione biosynthetic process], in Pancreas, Insulin-Secreting Cells, Cell Line, Tumor (PMID 27939242)
- the compound inhibits the reaction [Palmitic Acid results in decreased glutathione biosynthetic process], in Pancreas, Insulin-Secreting Cells, Cell Line, Tumor (PMID 27939242)
- the compound inhibits the reaction [[aluminum phosphide affects lactate metabolic process] which results in increased abundance of Lactic Acid], in Heart (PMID 34569344)
- the compound inhibits the reaction [Doxorubicin results in increased lipid catabolic process], in Embryo, Mammalian, Heart, Cell Line (PMID 30885636)
- the compound inhibits the reaction [[aluminum phosphide results in increased lipid oxidation] which results in increased abundance of Malondialdehyde], in Heart (PMID 34569344)
- the compound inhibits the reaction [Rotenone results in increased lipid oxidation], in Nervous System (PMID 28918840)
- the compound inhibits the reaction [[Rotenone results in increased lipid oxidation] which results in increased abundance of Malondialdehyde], in Nervous System (PMID 28918840)
- the compound inhibits the reaction [aluminum phosphide results in decreased NADH dehydrogenase (ubiquinone) activity], in Heart (PMID 34569344)
- the compound inhibits the reaction [aluminum phosphide results in increased necrotic cell death], in Myocytes, Cardiac (PMID 34569344)
- the compound results in increased negative regulation of response to drug, in Nervous System (PMID 28918840)
- [the compound results in increased negative regulation of response to drug] which results in decreased susceptibility to Apomorphine, in Nervous System (PMID 28918840)
- the compound inhibits the reaction [Tacrolimus results in increased positive regulation of cell death], in Islets of Langerhans, Cells, Cultured (PMID 24959755)
- the compound inhibits the reaction [Rotenone results in increased positive regulation of neuron death], in Corpus Striatum, Dopaminergic Neurons (PMID 28918840)
- the compound inhibits the reaction [Doxorubicin results in increased reactive oxygen species biosynthetic process], in Embryo, Mammalian, Heart, Cell Line (PMID 30885636)
- the compound inhibits the reaction [Hydrogen Peroxide results in increased reactive oxygen species biosynthetic process], in Pancreas, Insulin-Secreting Cells, Cell Line, Tumor (PMID 27939242)
- the compound inhibits the reaction [Palmitic Acid results in increased reactive oxygen species biosynthetic process], in Pancreas, Insulin-Secreting Cells, Cell Line, Tumor (PMID 27939242)
- NFE2L2 protein affects the reaction [the compound inhibits the reaction [Hydrogen Peroxide results in increased reactive oxygen species biosynthetic process]], in Pancreas, Insulin-Secreting Cells, Cell Line, Tumor (PMID 27939242)
- the compound inhibits the reaction [aluminum phosphide affects regulation of heart rate], in Heart (PMID 34569344)
- the compound inhibits the reaction [Doxorubicin results in decreased superoxide dismutase activity], in Embryo, Mammalian, Heart, Cell Line (PMID 30885636)

Compound: Exenatide (MeSH D000077270)
